Pathway figure: Metabolic modulation of epigenetics in gliomas
Paper: Metabolic modulation of epigenetics in gliomas. Sriram Venneti, et al. Brain Pathol. ;23(2):217-221. PMC3615671, Figure 2
Candidate Homo sapiens genes, from OCR of the figure and alias matching: EGF, EGFR, HDAC3

Caption: PKM2 catalyzes the conversion of phosphoenolpyruvate (PEP) to pyruvate in the glycolytic pathway. EGFR activation results in PKM2 translocation to the nucleus and phosphorylation of histone 3 at the threonine 11 residue (H3-T11). This leads to removal of the histone deacetylase 3 (HDAC3) from the CCND1 (Cyclin D1) and c-MYC promoter regions, acetylation of H3K9 and activation of transcription of Cyclin D1 and c-MYC.
